Caption: FMN alleviates hypoxia-induced retinal angiogenesis through suppression of the HIF-1α/VEGF signaling pathway.Abbreviations: FMN, formononetin; NV, neovascularization.
Paper: Formononetin, an active compound of Astragalus membranaceus (Fisch) Bunge, inhibits hypoxia-induced retinal neovascularization via the HIF-1α/VEGF signaling pathway. Jianming Wu, et al. Drug Des Devel Ther. 2016;10:3071-3081. PMC5042190, F8
Pathway figure: FMN alleviates hypoxia-induced retinal angiogenesis through suppression of the HIF-1A/VEGF signaling pathway.Abbreviations: FMN, formononetin; NV, neovascularization
